hsa-miR-1207-3p
Mus musculus, miRTarBase

Content: experimentally tested microRNA to target interactions; genes are those of the organism named

Weak evidence from HITS-CLIP聽, PMID 24038734 (2):
Map1b Txlna
